Pathway figure: The role of PKM2 in cellular metabolism via the glycolytic pathway
Paper: PKM2: A Potential Regulator of Rheumatoid Arthritis via Glycolytic and Non-Glycolytic Pathways. Danyi Xu, et al. Front Immunol. 2019;10:2919. PMC6930793, F1

Caption: The role of PKM2 in cellular metabolism via the glycolytic pathway. PKM2 is converted into an active tetramer under activation by serine, FBP, SAICAR, or small molecules, which promotes the conversion of PEP into pyruvate. Pyruvate enters the TCA cycle of the mitochondria and produces ATP through oxidative phosphorylation. In the absence of allosteric activators or post-transcriptional modifications, PKM2 presents mainly in an inactive dimer form, leading to the accumulation of glycolytic intermediates to meet the needs of the biosynthetic precursors of activated or proliferating cells. p, phosphorylation; Ac, acetylation; o, oxidation.
